polymethylated kaempferol biosynthesis

Organisms with evidence: Solanum habrochaites, Solanum lycopersicum
Source: MetaCyc

Reaction steps:
1. S-adenosyl-L-methionine + kaempferol => H+ + S-adenosyl-L-homocysteine + kaempferide (EC 2.1.1.155; 2.1.1.155-RXN)
   enzyme: kaempferol 4'-O-methyltransferase [Solanum habrochaites], encoded by MOMT2 (F2YTN5)
   enzyme: kaempferol 4'-O-methyltransferase, gene not recorded (protein flavonoid 4'-O-methyltransferase); inhibited by mercuriphenyl acetate, iodoacetamide
2. S-adenosyl-L-methionine + kaempferide => 7,4'-dimethylkaempferol + S-adenosyl-L-homocysteine (EC 2.1.1.-; RXN-13936)
   enzyme: kaempferide 7-O-methyltransferase [Solanum habrochaites], encoded by MOMT2 (F2YTN5)
3. S-adenosyl-L-methionine + kaempferide => 3,4'-dimethylkaempferol + S-adenosyl-L-homocysteine (EC 2.1.1.-; RXN-13937)
   enzyme: kaempferide 3-O-methyltransferase, gene not recorded (protein flavonol 3-O-methyltransferase)
   enzyme: kaempferide 3-O-methyltransferase [Solanum lycopersicum], encoded by MOMT3
   follows step 1
4. S-adenosyl-L-methionine + kaempferol => 3-O-methylkaempferol + S-adenosyl-L-homocysteine (EC 2.1.1.-; RXN-13935)
   enzyme: kaempferol 3-O-methyltransferase, gene not recorded (protein flavonol 3-O-methyltransferase)
   enzyme: kaempferol 3-O-methyltransferase [Solanum lycopersicum], encoded by MOMT3
   enzyme: kaempferol 3-O-methyltransferase [Solanum habrochaites], encoded by MOMT3

Genes (2): MOMT2, MOMT3

Identifier: PWY-7163
Pathway class: Flavonol Biosynthesis
Linked pathways: kaempferol -> flavonol biosynthesis
Expected taxonomic range: Gunneridae
Expected taxonomic range: Gunneridae
